2,5-di-tert-butylhydroquinone
Danio rerio, Comparative Toxicogenomics Database, MeSH C019359

Interactions in context:
- 2,5-di-tert-butylhydroquinone binds to and results in increased activity of ESR2B protein (PMID 33049310)
- 2,5-di-tert-butylhydroquinone binds to and results in increased activity of THRAA protein (PMID 33049310)
